Organism: Mycobacteroides abscessus (strain ATCC 19977 / DSM 44196 / CCUG 20993 / CIP 104536 / JCM 13569 / NCTC 13031 / TMC 1543 / L948) (Mycobacterium abscessus)

Sub-pathway: sulfite from sulfate
Member: Adenosine 5'-phosphosulfate reductase, gene cysH (MAB_1661c), UniProt B1MN34, EC 1.8.4.10
  [thioredoxin]-disulfide + sulfite + AMP + 2 H(+) = adenosine 5'-phosphosulfate + [thioredoxin]-dithiol [RHEA:21976]
  Cofactors: [4Fe-4S] cluster
  Location: Cytoplasm
  Function: Catalyzes the formation of sulfite from adenosine 5'-phosphosulfate (APS) using thioredoxin as an electron donor.
  Evidence for the pathway: by sequence model

Pathway: hydrogen sulfide biosynthesis (sulfur metabolism) in Mycobacteroides abscessus (strain ATCC 19977 / DSM 44196 / CCUG 20993 / CIP 104536 / JCM 13569 / NCTC 13031 / TMC 1543 / L948) (Mycobacterium abscessus).
